#; yxbBA-yxnB-asnH-yxaM

Organism: Bacillus subtilis 168
Source: DBTBS 4.1

Genes; Synonyms; Direction; Genome position; function, COG ID and conserved groups, where given
yxbB; yxaP; +; 4097416..4098150; COG2226H
yxbA; yxaO, yxaO; +; 4097170..4097439
yxnB; +; 4098423..4098905
asnH; yxaN; +; 4098926..4101169; COG0367E
yxaM; +; 4101166..4102365; COG2814G
Operon evidence: Northern blotting (5.5 kb transcript)
Reference: Yoshida K, et al. (1999), Yoshida K, et al. (2000)
Comments: Yoshida et al. (2000) found several shorter transcripts, starting at the promoter in front of yxbB. These transcripts are not mentioned in Yoshida's 1999 paper.
Binding factor
Regulation; Location; Absolute position; Binding seq.(cis-element); Experimental evidence
AbrB; Negative; ND; ND; ND
Hamon MA, et al. (2004): AR RT-PCR
Terminator sequence; Absolute position; Position from stop codon; Free energy [kcal/mol]
Downstream of
ATCACAGTAAGAAGACCTTCTTATTAAAAGAAGGTCTTCTGCTATTCTATTCAGTTATT >>>>>>>>>>>>>>>>> <<<<<<<<<<<<<<<<
yxaM
